Reaction: 2 O2 + Reduced acceptor + 8,11,14-Eicosatrienoate <-> Unknown + H2O + Acceptor (SABIO-RK)

Homo sapiens: prostaglandin-endoperoxide synthase (EC 1.14.99.1), PTGS2 (P35354). Source: Divergent cyclooxygenase responses to fatty acid structure and peroxide level in fish and mammalian prostaglandin H synthases (PMID 16770009).
  - Reduced acceptor + O2 + 8,11,14-Eicosatrienoate => Unknown + Acceptor + H2O; rate law Michaelis-Menten; recombinant; pH 7.2, 25 °C; concentration(8,11,14-Eicosatrienoate) 2e-06 to 0.00015 M, Km(8,11,14-Eicosatrienoate) 2e-06 ± 2e-07 M
Ovis aries: prostaglandin-endoperoxide synthase (EC 1.14.99.1), PTGS1 (P05979). Source: Divergent cyclooxygenase responses to fatty acid structure and peroxide level in fish and mammalian prostaglandin H synthases (PMID 16770009).
  - 8,11,14-Eicosatrienoate + O2 + Reduced acceptor => H2O + Acceptor + Unknown; tissue seminal vesicle; rate law Michaelis-Menten; pH 7.2, 25 °C; Km(8,11,14-Eicosatrienoate) 5.5e-06 ± 4e-07 M, concentration(8,11,14-Eicosatrienoate) 2e-06 to 0.00015 M
Salvelinus fontinalis: prostaglandin-endoperoxide synthase (EC 1.14.99.1), PGS-1 (Q9PTN3). Source: Divergent cyclooxygenase responses to fatty acid structure and peroxide level in fish and mammalian prostaglandin H synthases (PMID 16770009).
  - Reduced acceptor + 8,11,14-Eicosatrienoate + O2 => Acceptor + H2O + Unknown; rate law Michaelis-Menten; recombinant; pH 7.2, 25 °C; Km(8,11,14-Eicosatrienoate) 3.6e-05 ± 8e-06 M, concentration(8,11,14-Eicosatrienoate) 2e-06 to 0.00015 M
Salvelinus fontinalis: prostaglandin-endoperoxide synthase (EC 1.14.99.1), PGS-2 (Q9PW89). Source: Divergent cyclooxygenase responses to fatty acid structure and peroxide level in fish and mammalian prostaglandin H synthases (PMID 16770009).
  - 8,11,14-Eicosatrienoate + O2 + Reduced acceptor => H2O + Unknown + Acceptor; rate law Michaelis-Menten; recombinant; pH 7.2, 25 °C; concentration(8,11,14-Eicosatrienoate) 2e-06 to 0.00015 M, Km(8,11,14-Eicosatrienoate) 5.9e-06 ± 6e-07 M